6 reactions in ModelSEED biochemistry, ordered through shared intermediates.

1. CPD-10301 => H2O
  cyanophycin granule polypeptidase, rxn18058; EC 3.4.15.6
2. ATP + L-Aspartate + [L-4-(L-arginin-2-N-yl)aspartate]3 <=> ADP + Phosphate + H+ + cyanophycin primer-L-aspartate
  unnamed reaction, rxn46365; EC 6.3.2.29; dG'0 -4.4 +/- 0.7 kcal/mol (eQuilibrator)
3. ATP + L-Arginine + cyanophycin primer-L-aspartate <=> ADP + Phosphate + Cyanophycin
  unnamed reaction, rxn46344; EC 6.3.2.30
4. ATP + L-Aspartate + Cyanophycin <=> ADP + Phosphate + Cyanophycin-aspartate
  CphA (ambiguous), rxn19006; EC 6.3.2.29
5. ATP + L-Arginine + Cyanophycin-aspartate <=> ADP + Phosphate + Cyanophycin
  cyanophycin synthase (L-arginine-adding), rxn19007; EC 6.3.2.30
6. H2O + Cyanophycin <=> L-Asp(4-L-Arg)
  unnamed reaction, rxn42177; EC 3.4.15.6

These steps belong to the MetaCyc pathway cyanophycin metabolism.
Classes: Storage Compound Biosynthesis